Organism: Homo sapiens

Regulation collected from pathway and interaction resources:
- Signalling regulators without a cited paper, each acts on [this gene product]: CHEK1 [PhosphoSite, iPTMnet]
- SP1 (Transcription factor Sp1) induces transcription of [this gene product] [DoRothEA-A, ExTRI, HTRI, HTRIdb, TRRUST, DoRothEA confidence A; PMID 21296692]
- Small molecules without a cited paper, each acts on [this gene product]: 135565923 [CancerDrugsDB]
- Phosphorylation at Ser72 by CHEK1 [PhosphoSite]
- Binding partners, no direction known: RWDD1 [HINT, HPRD, HuRI, IntAct, SPIKE; PMID 15676025, 33961781, 16189514, 25416956, 32296183]

Intercellular roles and location: intracellular

Target: DRG2
Identifier: P55039
Protein name: Developmentally-regulated GTP-binding protein 2